Viridiplantae: enzymatic reactions outside pathways, EC 2.4 (part 1 of 3)

Source: PlantCyc

Reactions (part 1 of 3):
- maltotetraose + D-glucopyranose <=> maltotriose + maltose (EC 2.4.1.25; AMYLOMALT-RXN)
   enzyme: 4-alpha-glucanotransferase [Arabidopsis thaliana], encoded by AT2G40840; evidence: PMID 14996213, 16640603, 17028209. Note: DPE2 (disproportionating enzyme 2) is a cytosolic enzyme involved in metabolizing maltose exported from the chloroplast during starch degradation. dpe2 mutant plants have higher levels of starch at the end of the night than wild type plants and they also have elevated levels of maltose and decreased levels of sucrose overall which is consistent with the proposed role for DPE2 in sucrose biosynthesis. As an α-glucanotransferase, DPE2 transfers a donor glycosyl unit to an acceptor, releasing glucose in the process. Early examinations of this enzyme showed that it could use the non-physiologically relevant glycogen as an acceptor. Further in vitro experiments show that it can use glucose, glycogen, and maltose as a glycosyl donor and can act on a wide variety of substrates including monosaccharides (such as glucose, D-mannose and D-xylose) and maltodextrins such as maltotriose. However, several lines of evidence now suggest that the poorly defined class of compounds referred to as Soluble HeteroGlycans (SHG) likely serve as the physiologically relevant acceptor of DPE2-donated glucosyl units in the cytosol. And, there is also evidence that DPE2 uses the maltose anomeric form of maltose produced from starch degradation in the chloroplast as its preferred substrate.
   enzyme: maltotriose α-1,4-glucanotransferase [Arabidopsis thaliana], encoded by DPE1 (AT5G64860); evidence: PMID 11359613. Note: D-enzyme is a 4-alpha-D-glucanotransferase. It transfers maltose units from one 1,4-alpha-D-glucan to another. Malto-oligosaccharides are the preferred substrates in-vitro. The role of D-enzyme was not clear before. The Arabidopsis DPE1 is the first D-enzyme which was shown to be involved in starch degradation. The knockout mutant of Dpe1 accumulated a much higher level of malto-oligosaccharides during the dark period for starch degradation. The role of DPE1 was indicated to create longer malto-oligosaccharides from shorter ones so that the longer ones can become substrates for other starch degradation enzymes such as beta-amylase or starch phosphorylase.
   enzyme: maltotriose α-1,4-D-glucanotransferase [Solanum tuberosum], gene not recorded (protein disproportionating enzyme); located in plastid; evidence: PMID 20700743, 7678257. Note: The purified D-enzyme from potato tuber can effectively use maltotriose, maltotertraose, and maltopentaose as substrates. It can also transfer malto-oligosaccharides from short chain amylose and amylopectin to glucose.
- UDP-β-L-arabinofuranose + a [protein]-trans-4-hydroxy-L-proline => a [protein]-trans-4-(β-L-arabinofuranosyl)oxy-L-proline + UDP + H+ (EC 2.4.2.58; RXN-15011)
   enzyme: hydroxyproline O-arbinofuranose transferase [Arabidopsis thaliana], encoded by HPAT1 (AT5G25265); located in Golgi apparatus; evidence: PMID 24036508. Note: Arabinosylation of hydroxyproline protein residues is a plant-specific process that plays a key role in generating important glycoproteins [PMID 24036508]. HPAT1 is one of three hydroxyproline O-arbinosyltransferases in Arabidopsis thaliana col. Their activty was confirmed by expression in yeast followed by enzyme assays using microsomal fractions [PMID 24036508]. Structural prediction programs sugges that they are type II transmembrane proteins that contain a single transmembrane domain near the N termini. Consistent with its predicted role in hydroxyproline-rich glycoprotein maturation, transiently expressed HPAT1-GFP appears to be present in the cis-Golgi network in Arabidopsis protoplasts. Although there seems to be functional reduncancy between HPAT1 and HPAT2, double mutant analyses reveal that mutations in these genes affect cell wall thickness, flowering time, senecence, and chlorophyll content. Analyses of plants with mutations in HPAT1 and HPAT3 demonstrate an additional role for HPAT1 in pollen tube growth.
   enzyme: hydroxyproline O-arabinosyltransferase [Arabidopsis thaliana], encoded by HPAT2 (AT2G25260), HPAT3 (AT5G13500)
- dTDP-4-acetamido-α-D-fucose + β-D-ManNAcA-(1→4)-α-D-GlcNAc-PP-Und => H+ + α-D-Fuc4NAc-(1→4)-β-D-ManNAcA-(1→4)-GlcNAc-PP-Und + dTDP (EC 2.4.1.325; FUC4NACTRANS-RXN)
   enzyme: fucosyltransferase [Arabidopsis thaliana], encoded by AtFUT1 (AT2G03220); located in Golgi apparatus; evidence: PMID 10373113, 11854459, 11743104. Note: Xyloglucan α-1,2-fucosyltransferase is a glycosyltransferase family 37 (GT37) enzyme that adds the terminal fucosyl residue on xyloglucan side chains in many plants. The enzyme was originally was purified from pea epicotyls, and the homologous AtFUT1 gene was identified in Arabidopsis thaliana. The gene was cloned and expressed in COS cells, and xyloglucan α-1,2-fucosyltransferase activity was demonstrated in the cell extracts. Cell walls of Arabidopsis thaliana mutants lacking KAM1 contain less than 2% of the wild-type amount of fucosylated xyloglucan. Despite this alteration in structure, mur2 plants show a normal growth habit and wall strength. Several related enzymes have been discovered, but do not appear to be involved in xyloglucan synthesis.
- UDP-α-D-glucuronate + scutellarein => scutellarin + UDP + H+ (EC 2.4.1.253; RXN-14058)
   enzyme: scutellarein 7-O-glucuronosyltransferase [Scutellaria baicalensis], gene not recorded (protein baicalein 7-O-glucuronosyltransferase); evidence: PMID 10724177. Note: baicalein 7-O-glucuronosyltransferase catalyzes the transfer of glucuronic acid from UDP-D-glucuronate to the 7-OH of baicalein. The UBGAT gene of Scutellaria baicalensis was purified from cultured cells 95-fold to apparent homogeneity and found to be a homodimeric enzyme. The enzyme was specific to UDP-D-glucuronate as a sugar donor and flavones with substitution ortho- to the 7-OH group such its baicalein (6-OH), scutellarein (6-OH) and wogonin (8-OMe).
- UDP-α-D-glucose + cholesterol => UDP + cholesteryl-β-D-glucoside + H+ (EC 2.4.1.173; RXN-12127)
   enzyme: cholesterol glucosyltransferase [Arabidopsis thaliana], encoded by UGT80A2 (AT3G07020); located in plasma membrane (sensu Viridiplantae); evidence: PMID 17324374, 19641030, 9349281. Note: UGT80A2 can be classified as a UDP-glucose:sterol-glucosyltransferase based on direct in vitro assays [PMID 9349281, 17324374] as well as evidence that ugt80a2 mutant plants have reduced steryl glycoside and acyl steryl glycoside levels. Steryl glycosides are commonly found in plant membranes but their biological functions remain poorly understood [PMID 19641030]. UGT80A2 accepts a broad range of sterol substrates and showed the highest activity with transandrosterone. But, it also acts with 3-β-hydroxyandrost-5-en-17-one, pregnenolone, sitosterol, stigmasterol, deactyl 16-DPA,, 3-β-16,17-α-epoxypregnenolene, brassicasterol, and ergosterol. Unlike the related SGTL1 from Withania somnifera, UGT80A2 also acts on cholesterol and 5-α-cholestan-3β-ol. In addition, UGT80A2 did not accept any sugar donors other than UDP-D-glucose. ugt80a2 mutants have reduced seed size indicating that steryl glucosides are required for optimal growth and development, but their growth is not severely compromised. There is a related 3β-hydroxy sterol glucosyltransferase in Arabidopsis (UGT80B1 (AT1G43620)) that may compensate for the loss of UGT80A2. Experiments show that ugt80a2/b1 double mutants have normal levels of celluose suggesting that steryl glycosides are not required to prime cellulose synthesis. In addition, these double mutants are not more sensitive to cold stress than wild type plants as measured by ion leakage and survival at 4° C. This suggests that reduced steryl glycoside and acyl steryl glycoside levels do not impact Arabidopsis cold acclimation.
- UDP-N-acetyl-α-D-glucosamine + a β-D-GlcNAc-(1→2)-α-D-Man-(1→3)-[α-D-Man-(1→6)]-[β-D-Xyl-(1→2)]-β-D-Man-(1→4)-β-D-GlcNAc-(1→4)-β-D-GlcNAc-N-Asn-[protein] => a β-D-GlcNAc-(1→2)-α-D-Man-(1→3)-[β-D-GlcNAc-(1→2)-α-D-Man-(1→6)]-[β-D-Xyl-(1→2)]-β-D-Man-(1→4)-β-D-GlcNAc-(1→4)-β-D-GlcNAc}-N-Asn-[protein] + UDP + H+ (EC 2.4.1.143; RXN-19008)
   enzyme: α-1,6-mannosyl-glycoprotein 2-β-N-acetylglucosaminyltransferase [Arabidopsis thaliana], encoded by GNT2 (At2g05320); evidence: PMID 2952644, 11229321. Note: EC 2.4.1.143, α-1,6-mannosyl-glycoprotein 2-β-N-acetylglucosaminyltransferase (GlcNAc-T II, GnTII) transfers N-acetylglucosamine (GlcNAc) in β-1,2 linkage to the mannosyl-α-1,6 arm of the branched product of EC 3.2.1.114, mannosyl-oligosaccharide 1,3-1,6-α-mannosidase (mannosidase II). By doing so, the enzyme initiates the synthesis of the second antenna of di-antennary complex N-glycans. The mammalian enzyme has been partially purified from various sources [PMID 6445358, 6457827, 6450208] and eventually purified to homogeneity from rat liver, leading to isolation of cDNAs encoding the enzyme. An Arabidopsis thaliana cDNA encoding the enzyme was isolated due to its "striking" homology to its mammalian orthologs. As most Golgi glycosyltransferases, the enzyme is a type II transmembrane protein, containing a short cytoplasmic N-terminal domain, a short hydrophobic non-cleavable signal-anchor domain, and a large C-terminal catalytic domain. The full-length cDNA was cloined into a baculovirus vector and expressed in insect Sf21 cells. Significant enzymatic activity was found in both lysate and supernatant.
- 4-(indol-3-yl)butanoate + UDP-α-D-glucose => 4-(indol-3-yl)butanoyl-β-D-glucose + UDP (EC 2.4.1; RXN-11655)
   enzyme: Glyma.02G230900 [Glycine max], encoded by Glyma.02G230900
   enzyme: UDP-indole-3-butyric acid glucosyltransferase [Arabidopsis thaliana], encoded by AT1G05680; evidence: PMID 20798329, 18702669. Note: The UGT74E2 enzyme is a member of the group L class of glycosyltransferases found in Arabidopsis. Two other members of this family have been shown to conjugate glucose to phytohormones. UGT74E2 was tested against a number of different hormones, including indole-3-acetate and 2-cis-abscisate, but it showed a strong preference for the auxin indole-3-butyrate (IBA) based on in vitro assays. Furthermore, levels of IBA and indole-3-butyryl-glucose were up-regulated in plants over-expressing this enzyme demonstrating an endogenous role for UGT74E2 in IBA metabolism. The transcript and protein levels for this enzyme are significantly elevated in response to hydrogen peroxide, suggesting that this enzyme may play a role in mediating crosstalk between ROS (reactive oxygen species) and auxin signaling pathways in plants. Plants over-expressing UGT74E2 have increased tolerance to several stresses including elevated levels of NaCl and drought. These plants also have hypersensitivity to 2-cis-abscisate in assays of seed germination and early seedling development. UGT74E2 has also been shown to be active against several metabolites produced from the breakdown of the synthetic pollutant and explosive 4-amino-2,6-dinitrotoluene (TNT). Although this does not represent an endogenous activity of the enzyme, it does suggest that UGT74E2 and other glycosyltransferases could play a role in the phytoremediation of dangerous substances.
   enzyme: Glyma.14G198100 [Glycine max], encoded by Glyma.14G198100
   enzyme: indole-3-butyric acid glucosyltransferase [Arabidopsis thaliana], encoded by UGT74D1 (AT2G31750)
   enzyme: Glyma.02G231000 [Glycine max], encoded by Glyma.02G231000
- a glucosylated glycogenin => a glycogen (EC 2.4.1.18; RXN-7669)
   enzyme: 1,4-alpha-glucan branching enzyme [Arabidopsis thaliana], encoded by AT5G03650. Note: BE2 (branching enzyme 2)
   enzyme: 1,4-alpha-glucan branching enzyme [Arabidopsis thaliana], encoded by AT2G36390
- UDP-α-D-glucose + stigmasterol => UDP + stigmasterol 3-O-β-D-glucoside + H+ (EC 2.4.1.173; RXN-12126)
   enzyme: stigmasterol glucosyltransferase [Arabidopsis thaliana], encoded by UGT80A2 (AT3G07020); located in plasma membrane (sensu Viridiplantae); evidence: PMID 17324374, 19641030, 9349281. Note: UGT80A2 can be classified as a UDP-glucose:sterol-glucosyltransferase based on direct in vitro assays [PMID 9349281, 17324374] as well as evidence that ugt80a2 mutant plants have reduced steryl glycoside and acyl steryl glycoside levels. Steryl glycosides are commonly found in plant membranes but their biological functions remain poorly understood [PMID 19641030]. UGT80A2 accepts a broad range of sterol substrates and showed the highest activity with transandrosterone. But, it also acts with 3-β-hydroxyandrost-5-en-17-one, pregnenolone, sitosterol, stigmasterol, deactyl 16-DPA,, 3-β-16,17-α-epoxypregnenolene, brassicasterol, and ergosterol. Unlike the related SGTL1 from Withania somnifera, UGT80A2 also acts on cholesterol and 5-α-cholestan-3β-ol. In addition, UGT80A2 did not accept any sugar donors other than UDP-D-glucose. ugt80a2 mutants have reduced seed size indicating that steryl glucosides are required for optimal growth and development, but their growth is not severely compromised. There is a related 3β-hydroxy sterol glucosyltransferase in Arabidopsis (UGT80B1 (AT1G43620)) that may compensate for the loss of UGT80A2. Experiments show that ugt80a2/b1 double mutants have normal levels of celluose suggesting that steryl glycosides are not required to prime cellulose synthesis. In addition, these double mutants are not more sensitive to cold stress than wild type plants as measured by ion leakage and survival at 4° C. This suggests that reduced steryl glycoside and acyl steryl glycoside levels do not impact Arabidopsis cold acclimation.
   enzyme: stigmasterol glucosyltransferase [Withania somnifera], encoded by SGTL1; evidence: PMID 17324374, 17293176. Note: SGTL1 can be classified as a UDP-glucose:sterol-glucosyltransferase based on direct in vitro assays. Previous experiments had detected this enzymatic activity in Withania somnifera leaf extracts before the gene was cloned. SGTL1 accepts a broad range of sterol substrates and showed the highest activity with 3-β-hydroxyandrost-5-en-17-one. But, it also acts with pregnenolone, sitosterol, stigmasterol, deactyl 16-DPA, transandrosterone, 3-β-16,17-α-epoxypregnenolene, brassicasterol, and ergosterol. But, unlike the related SGT from Arabidopsis, SGTL1 does not act on cholesterol or 5-α-cholestan-3β-ol. This indicates that the enzyme has a preference for sterols without a side chain and it also appears to have a higher affinity forr compounds that have a methyl group over an ethyl group at C24. SGTL1 did not accept any sugar donors other than UDP-D-glucose. SGTL1 has two putative transmembrane domains, suggesting that it should be membrane-bound, however it might be only loosely associated with membranes as 70% of the activity was detected in the soluble fraction when the enzyme was partially purified from E. coli. Expression analyses indicate that SGTL1 transcript levels rise in response to salicylate. This may indicate a role for SGTL1 in promoting plant defense. Withania somnifera plants produce a number of specialized secondary metabolites, including steroidal withanolides and glycowithanolides that could potentially be be synthesized with the help of SGTL1. In addition to protecting plants, some of these compunds have proved beneficial for human health [PMID 16818501, 11408168].
- a non-glucuronated glucosyluronate acceptor + UDP-α-D-glucuronate => a glucuronated glucosyluronate acceptor + UDP + H+ (EC 2.4.1.17; UDP-GLUCURONOSYLTRANSFERASE-RXN)
   enzyme: beta-glucuronosyltransferase [Arabidopsis thaliana], encoded by AT5G39990
- UDP-α-D-xylose + a xylose/galactose/fucose xyloglucan <=> xyloglucan with an α-D-xylosyl sidechain + UDP (EC 2.4.2.39; 2.4.2.39-RXN)
   enzyme: xyloglucan 6-xylosyltransferase [Arabidopsis thaliana], encoded by XT2 (AT4G02500); evidence: PMID 16982611. Note: This enzyme, which belongs to CAZy glycosyl transferase family GT34, catalyzes the transfer of xylose from UDP-α-D-xylose onto β(1,4)-linked glucan chains The enzyme preferentially adds one xylose to unsubstituted glucans at the fourth position from the reducing end. When using cellopentaose (GGGGG) as substrate the enzyme produced mostly GXGGG, with minor amounts of XGGGG and GGXGG. Activity with cellohexaose was 4-fold higher, and produced GGXGGG. Under high donor concentrations and longer incubation time the enzyme also adds a second xylose at the third position from the reducing end, forming GGXXGG. Very small amounts of tri-xylosylated molecules GXXXGG) were also detected. The Arabidopsis thaliana XXT2 gene was cloned and overexpressed in insect cells, and detergent-slubilized extracts were analyzed for activity. The activities of XXT1 and XXT2 appear identical in vitro.
   enzyme: xyloglucan 6-xylosyltransferase [Arabidopsis thaliana], encoded by XT1 (AT3G62720); evidence: PMID 12032363, 16982611. Note: This enzyme, which belongs to CAZy glycosyl transferase family GT34, catalyzes the transfer of xylose from UDP-α-D-xylose onto β(1,4)-linked glucan chains The enzyme preferentially adds one xylose to unsubstituted glucans at the fourth position from the reducing end. When using cellopentaose (GGGGG) as substrate the enzyme produced mostly GXGGG, with minor amounts of XGGGG and GGXGG. Activity with cellohexaose was 4-fold higher, and produced GGXGGG. Under high donor concentrations and longer incubation time the enzyme also adds a second xylose at the third position from the reducing end, forming GGXXGG. Very small amounts of the tri-xylosylated molecule GXXXGG were also detected. The Arabidopsis thaliana XXT1 gene was cloned and overexpressed in the yeast Pichia pastoris, and the recombinant protein was patially purified and analyzed for activity. A preformed precursor molecule is necessary for the addition of xylose. The enzyme from pea requires a minimum size of five glucose residues, while the enzyme from Arabidopsis requires only four. Large molecules, such as carboxymethyl cellulose, were also used. The activities of XXT1 and XXT2 appear identical in vitro.
   enzyme: xyloglucan 6-xylosyltransferase [Arabidopsis thaliana], encoded by AT1G74380
- UDP-α-D-glucose + 4-hydroxybenzoate => H+ + 4-(β-D-glucosyloxy)benzoate + UDP (EC 2.4.1.194; 2.4.1.194-RXN)
   enzyme: 4-hydroxybenzoate glucosyltransferase [Nicotiana tabacum], encoded by TOGT1; evidence: PMID 9824316. Note: Togt1 (tobacco glucosyltransferase 1) is a member of group D of the glycosyltransferase. Members of this group have been shown to act on a wide variety of substrates. Based on in vitro assays, the Togt1 protein can act upon a number of phenylpropanoids and it has a low level of activity against some benzoic compounds, such as salicylate. One of the highest levels of Togt1 activity is observed with scopoletin, a compound with antimicrobial properties. Scopoletin levels increase in tomato during a hypersensitive response (HR) reaction to TMV (tobacco mosaic virus), however, in planta its glycoside, scopolin accumulates. Given the potential role of this enzyme in defense and the hypersensitive response, it is not surprising the Togt1 is induced by a fungal elicitor, the defense hormone salicylic acid, and during TMV-stimulated HR. Moreover, over-expression of Togt1 in tobacco leads to increased scopolin-glucosyltransferase activity and an accelerated cell death in a hypersensitive response to TMV. For the compounds tested using a GST:TOGT1 fusion expressed in E.coli, the relative activities of TOGT1 using various substrates are roughly: scopoletin (100%), esculetin (110%), umbelliferone (40%), benzoate, salicylate, and 3-hydroxybenzoate (less than 10% each), 4-hydroxybenzoate (58%), trans-cinnamate (45%), 4-coumarate (60%), trans-caffeate (60%), ferulate (20%), 2-coumarate (58%), coniferyl alcohol (25%), and trans-5-O-caffeoyl-D-quinate (barely detectable).
   enzyme: 4-hydroxybenzoate 4-O-beta-D-glucosyltransferase [Lotus japonicus], encoded by LjContig00222g0010297, Lj4g0011175, Lj4g0025345, Lj1g0007161, Lj3g0000963, Lj4g0004361, Lj4g0020319, Lj4g0023686, Lj6g0025855, Lj6g0022690, Lj4g0000540, Lj1g0021979
   enzyme: Glyma.02G105300 [Glycine max], encoded by Glyma.02G105300
   enzyme: Glyma.02G104800 [Glycine max], encoded by Glyma.02G104800
   enzyme: Glyma.02G105100 [Glycine max], encoded by Glyma.02G105100
   enzyme: Glyma.17G019400 [Glycine max], encoded by Glyma.17G019400
   enzyme: Glyma.17G019600 [Glycine max], encoded by Glyma.17G019600
   enzyme: Glyma.02G104900 [Glycine max], encoded by Glyma.02G104900
   enzyme: Glyma.17G019500 [Glycine max], encoded by Glyma.17G019500
   enzyme: Glyma.16G033700 [Glycine max], encoded by Glyma.16G033700
   enzyme: Glyma.07G254900 [Glycine max], encoded by Glyma.07G254900
   enzyme: Glyma.02G104700 [Glycine max], encoded by Glyma.02G104700
   enzyme: Glyma.07G254800 [Glycine max], encoded by Glyma.07G254800
- UDP-α-D-glucose + DIMBOA => DIMBOA-β-D-glucoside + UDP (EC 2.4.1.202; RXN-7022)
   enzyme: DIMBOA UDP-glucosyltransferase [Zea mays], encoded by Bx9; located in cytosol; evidence: PMID 11851909. Note: The Zea mays Bx9 gene found on chromosome 1 encodes a benzoxazinoid glucosyltransferase primarily catalyzing the glucosylation of DIMBOA into DIMBOA-Glc. This enzyme was heterologously expressed in E.coli and Arabidopsis plants. Although E.coli-expressed BX9 was shown to have a Km value for DIBOA about 20 times higher than for DIMBOA, the enzyme confers resistance to the toxic effects of exogenously applied DIBOA and DIMBOA. The Bx8 gene was shown to be expressed both in the shoot and root of maize seedlings, unlike genes Bx1-Bx5 which are expressed only in shoots [PMID 11851909, 7823905].
   enzyme: DIMBOA UDP-glucosyltransferase [Zea mays], encoded by Bx8; evidence: PMID 11851909. Note: The Zea mays Bx8 gene found in the Bx gene cluster of the short arm of chromosome 4 near Bx1 and Bx2 encodes a benzoxazinoid glucosyltransferase catalyzing the glucosylation of DIBOA and DIMBOA into DIBOA-Glc and DIMBOA-Glc, respectively. This enzyme was heterologously expressed in E.coli and Arabidopsis plants. It was shown in the latter to confer resistance to the toxic effects of exogenously applied DIBOA and DIMBOA. The Bx8 gene was shown to be expressed both in the shoot and root of maize seedlings, unlike genes Bx1-Bx5 which are expressed in only in shoots [PMID 11851909, 7823905].
- hypoxanthine + 5-phospho-α-D-ribose 1-pyrophosphate => IMP + pyrophosphate (EC 2.4.2.8; HYPOXANPRIBOSYLTRAN-RXN)
   enzyme: hypoxanthine phosphoribosyltransferase [Lupinus luteus], gene not recorded. Note: Adenine phosphoribosyltransferase, guanine phosphoribosyltransferase, and hypoxanthine phosphoribosyltransferase activities were detected in crude extracts of yellow lupin seeds. The enzyme activities dropped markedly during seed germination. The enzyme activities have also been detected in suspension cell culture of Catharanthus roseus. Of the three bases, hypoxanthine is metabolized to the least degree.
   enzyme: hypoxanthine phosphoribosyltransferase [Arabidopsis thaliana], encoded by HGPT (AT1G71750); evidence: PMID 17635220. Note: The HGPT enzyme is capable of acting on two different purine substrates, guanine and hypoxanthine, with a higher affinity for the former. Similar to related proteins in humans and yeast, this protein does not act on xanthine in vitro. In addition to working on two substrates, it can catalyze reactions in both directions, however, analysis of the recombinant enzyme indicates that it prefers to catalyze the addition of phosphate to guanine and hypoxanthine, rather than the breakdown of guanosine-5'-phosphate and inosine-5'-phosphate. HGPT likely plays a role in purine salvage during plant growth and development. Elevated expression of the HGPT gene and elevated expression and activity of the HGPT protein appear to occur in organs and/or in developmental stages associated with growth or high levels of metabolism. In particular, HGPT appears to play a role in seed germination because mutant plants that lack HGPT have a reduced germination rate. Characterization of a mutant version of HGPT with an altered ATGA-element reveals the potential importance of this region for the formation of the PPi loop.
- UDP-α-D-xylose + Man3(GlcNAc)4-[protein] => a β-D-GlcNAc-(1→2)-α-D-Man-(1→3)-[β-D-GlcNAc-(1→2)-α-D-Man-(1→6)]-[β-D-Xyl-(1→2)]-β-D-Man-(1→4)-β-D-GlcNAc-(1→4)-β-D-GlcNAc}-N-Asn-[protein] + H+ + UDP (EC 2.4.2.38; 2.4.2.38-RXN)
   enzyme: β-1,2-xylosyltransferase [Arabidopsis thaliana], encoded by XylT (AT5G55500); inhibited by UDP (competitive), UDP-α-D-glucose; evidence: PMID 12175019, 15686448, 12770780, 10781814. Note: The Arabidopsis thaliana XylT gene encodes a protein (XylT) which was demonstrated by heterologous expression in insect cells to have β1,2-xylosyltransferase activity [PMID 10781814, 15686448]. Arabidopsis XylT catalyzes the transfer of xylose from UDP-xylose to the N-linked oligosaccharides of glycoproteins [PMID 12770780, 15686448]. XylT is a type II membrane glycoprotein with a single transmembrane domain comprising amino acids 11-30. The N-terminal 31 residues delineating a short cytoplasmic tail and the hydrophobic transmembrane anchor (also known as the CT region) are sufficient to efficiently retain a reporter protein in the Golgi apparatus where XylT is located. XylT possesses several glycosylation sites which have been shown not to be required for enzymatic activity but appear to be involved in stability of the protein. The enzyme does not appear to require metal ions for activity although Mn2+ (1 mM), Mg2+, Co2+ (low concentrations) and Ca2+ were shown to have sligh stimulatory effects on enzyme activity, whilst Ni2+, Zn2+ and Co2+ (high concentrations). The activity of XylT was decreased for substrated which had been fucosylated by prior action of the Arabidopsis fucosyltransferase FucT.
- UDP-α-D-glucose + brassicasterol => UDP + brassicasterol 3-O-β-D-glucoside + H+ (EC 2.4.1.173; RXN-12125)
   enzyme: brassicasterol glucosyltransferase [Arabidopsis thaliana], encoded by UGT80A2 (AT3G07020); located in plasma membrane (sensu Viridiplantae); evidence: PMID 17324374, 19641030, 9349281. Note: UGT80A2 can be classified as a UDP-glucose:sterol-glucosyltransferase based on direct in vitro assays [PMID 9349281, 17324374] as well as evidence that ugt80a2 mutant plants have reduced steryl glycoside and acyl steryl glycoside levels. Steryl glycosides are commonly found in plant membranes but their biological functions remain poorly understood [PMID 19641030]. UGT80A2 accepts a broad range of sterol substrates and showed the highest activity with transandrosterone. But, it also acts with 3-β-hydroxyandrost-5-en-17-one, pregnenolone, sitosterol, stigmasterol, deactyl 16-DPA,, 3-β-16,17-α-epoxypregnenolene, brassicasterol, and ergosterol. Unlike the related SGTL1 from Withania somnifera, UGT80A2 also acts on cholesterol and 5-α-cholestan-3β-ol. In addition, UGT80A2 did not accept any sugar donors other than UDP-D-glucose. ugt80a2 mutants have reduced seed size indicating that steryl glucosides are required for optimal growth and development, but their growth is not severely compromised. There is a related 3β-hydroxy sterol glucosyltransferase in Arabidopsis (UGT80B1 (AT1G43620)) that may compensate for the loss of UGT80A2. Experiments show that ugt80a2/b1 double mutants have normal levels of celluose suggesting that steryl glycosides are not required to prime cellulose synthesis. In addition, these double mutants are not more sensitive to cold stress than wild type plants as measured by ion leakage and survival at 4° C. This suggests that reduced steryl glycoside and acyl steryl glycoside levels do not impact Arabidopsis cold acclimation.
   enzyme: brassicasterol glucosyltransferase [Withania somnifera], encoded by SGTL1; evidence: PMID 17324374, 17293176. Note: SGTL1 can be classified as a UDP-glucose:sterol-glucosyltransferase based on direct in vitro assays. Previous experiments had detected this enzymatic activity in Withania somnifera leaf extracts before the gene was cloned. SGTL1 accepts a broad range of sterol substrates and showed the highest activity with 3-β-hydroxyandrost-5-en-17-one. But, it also acts with pregnenolone, sitosterol, stigmasterol, deactyl 16-DPA, transandrosterone, 3-β-16,17-α-epoxypregnenolene, brassicasterol, and ergosterol. But, unlike the related SGT from Arabidopsis, SGTL1 does not act on cholesterol or 5-α-cholestan-3β-ol. This indicates that the enzyme has a preference for sterols without a side chain and it also appears to have a higher affinity forr compounds that have a methyl group over an ethyl group at C24. SGTL1 did not accept any sugar donors other than UDP-D-glucose. SGTL1 has two putative transmembrane domains, suggesting that it should be membrane-bound, however it might be only loosely associated with membranes as 70% of the activity was detected in the soluble fraction when the enzyme was partially purified from E. coli. Expression analyses indicate that SGTL1 transcript levels rise in response to salicylate. This may indicate a role for SGTL1 in promoting plant defense. Withania somnifera plants produce a number of specialized secondary metabolites, including steroidal withanolides and glycowithanolides that could potentially be be synthesized with the help of SGTL1. In addition to protecting plants, some of these compunds have proved beneficial for human health [PMID 16818501, 11408168].
